ARHGEF35 (Rho guanine nucleotide exchange factor (GEF) 35)
Signalling relations curated in SPIKE. Organism: Homo sapiens.

- Member of: ARHGEFs (family)